Pathway figure: Effects of Cryptotanshinone (Cts) on the Akt-GSK-3Beta-mPTP signaling pathway
Paper: Cryptotanshinone Ameliorates Doxorubicin-Induced Cardiotoxicity by Targeting Akt-GSK-3β-mPTP Pathway In Vitro. Xiaoping Wang, et al. Molecules. 2021 Mar;26(5):1460. PMC7962658, Figure 6
Candidate Homo sapiens genes, from OCR of the figure and alias matching: GSK3B, CASP3, CASP7

Caption: The effects of Cryptotanshinone (Cts) on the Akt-GSK-3β-mPTP signaling pathway. The level of reactive oxygen species (ROS) was up-regulated by Doxorubicin (Dox)-stimulation. Cts could reduce ROS level, down-regulate caspase 3 (Casp3) and caspase 7 (Casp7) activity, and inhibit cell apoptosis. The mitochondrial permeability transition pore (mPTP) is made of three key components, including ANT, CypD and VDAC. Cts could rescue the opening of mPTP by inhibiting CypD-ANT interaction and increasing p-GSK-3β-ANT interaction. In conclusion, Cts could ameliorate oxidative stress and apoptosis via the Akt-GSK-3β-mPTP pathway.
